Protein: KIF3A (kinesin family member 3A)
Organism: Homo sapiens
Source: PhosphoSitePlus regulatory sites
Protein type: Microtubule-binding; Motor
UniProt: Q9Y496

Modified sites with a known effect (1):
- S687 phosphorylation: KTGRRKRsAKPETVI | function: molecular association, regulation; intracellular localization | process: exocytosis, inhibited | protein binding: TUBA1A (induced) | note: Cargo transport, Only the phosphorylated KIF3A motor will move along the microtubules.; decrease  intracellular trafficking  and  cell surface expression of CD1d | PMID 24338362; 25878107
